Characterised fungal biosynthetic genes: arthripenoids (FunBGCs)

Organism: Arthrinium sp. NF2194

Genes, in cluster order
- atnA (AYO60874.1; 751 aa, +): FAD-dependent monooxygenase AtnA